MNXR155460: D4ONE transport via diffusion extracellular to periplasm

Reaction: 4 Decanone [side 1] = 4 Decanone [side 2]
Mass and charge balanced. Transport between compartments.

The same reaction in each source database:
- BiGG D4ONEtex (D4ONE transport via diffusion extracellular to periplasm): 4 Decanone [periplasm] = 4 Decanone [extracellular]
- BiGG D4ONEtpp (D4ONE transport via diffusion periplasm): 4 Decanone [cytosol] = 4 Decanone [periplasm]
- BiGG EX_d4one_e (4 Decanone exchange): 4 Decanone [model boundary] = 4 Decanone [extracellular]
